One subsystem of iCstr1115FB23 (BioModels MODEL2304270002), a genome-scale metabolic model of Corynebacterium striatum: 7 reactions and 9 genes.

reaction | equation | compartment | EC | gene rule | PMID
Alanine racemase | L-Alanine <-> D-Alanine | default | 5.1.1.1 | I6I72_RS11690 [I6I72_11690] or alr [I6I72_04560] | -
D-alanine-D-alanine ligase (reversible) | 2 D-Alanine + ATP <-> ADP + D-Alanyl-D-alanine + H+ + Phosphate | default | 6.3.2.4 | I6I72_RS11675 [I6I72_11675] or I6I72_RS00925 [I6I72_00925] | -
D-alanine transaminase | 2-Oxoglutarate + D-Alanine <-> D-Glutamate + Pyruvate | default | 2.6.1.21 | I6I72_RS04790 [I6I72_04790] | -
Glutamate racemase | D-Glutamate <-> L-Glutamate | default | 5.1.1.3 | murI [I6I72_09900] | -
UDP-N-acetylmuramoyl-L-alanyl-D-glutamate synthetase | ATP + D-Glutamate + UDP-N-acetylmuramoyl-L-alanine -> ADP + H+ + Phosphate + UDP-N-acetylmuramoyl-L-alanyl-D-glutamate | default | 6.3.2.9 | murD [I6I72_11655] | -
Diaminopimelate epimerase | LL-2,6-Diaminoheptanedioate <-> Meso-2,6-Diaminoheptanedioate | default | 5.1.1.7 | dapF [I6I72_12535] | -
Diaminopimelate decarboxylase | Meso-2,6-Diaminoheptanedioate + H+ -> CO2 + L-Lysine | default | 4.1.1.20 | lysA [I6I72_01585] | -

Genes: I6I72_RS11675, I6I72_RS00925, I6I72_RS11690, alr, I6I72_RS04790, lysA, dapF, murI, murD

Subsystem: D-Amino acid metabolism